Gucy1a1
Organism: Mus musculus
Protein name: Guanylate cyclase soluble subunit alpha-1

Ligands in cell-cell communication lists:
CO (made or released through 1+1): listed by NeuronChatDB; Gas-gas-effector
Carbon monoxide: listed by MEBOCOST; metabolite enzyme
NO (made or released through 1+1+1): listed by NeuronChatDB; Gas-gas-effector
Nitric oxide: listed by MEBOCOST; metabolite enzyme